MNXR118086: RXN-13444.c

Reaction: (2E,7Z,10Z,13Z,16Z,19Z)-docosahexaenoyl-CoA (MNXM730934) + H2O (WATER) = (3R)-hydroxy-(7Z,10Z,13Z,16Z,19Z)-docosapentaenoyl-CoA (MNXM97393)
Mass and charge balanced.
Compounds:
- (2E,7Z,10Z,13Z,16Z,19Z)-docosahexaenoyl-CoA (MNXM730934; chebi:76461), C43H62N7O17P3S, charge -4, SMILES CC/C=C\C/C=C\C/C=C\C/C=C\C/C=C\CCC/C=C/C(=O)SCCNC(=O)CCNC(=O)[C@H](O)C(C)(C)COP(=O)([O-])OP(=O)([O-])OC[C@H]1O[C@@H](N2C=NC3=C2N=CN=C3N)[C@H](O)[C@@H]1OP(=O)([O-])[O-]
- H2O (WATER; mnx:WATER), H2O, charge 0, SMILES [H]O[H]
- (3R)-hydroxy-(7Z,10Z,13Z,16Z,19Z)-docosapentaenoyl-CoA (MNXM97393; chebi:76460), C43H64N7O18P3S, charge -4, SMILES CC/C=C\C/C=C\C/C=C\C/C=C\C/C=C\CCC[C@@H](O)CC(=O)SCCNC(=O)CCNC(=O)[C@H](O)C(C)(C)COP(=O)([O-])OP(=O)([O-])OC[C@H]1O[C@@H](N2C=NC3=C2N=CN=C3N)[C@H](O)[C@@H]1OP(=O)([O-])[O-]
EC numbers: 4.2.1.-; 4.2.1.134 (very-long-chain (3R)-3-hydroxyacyl-CoA dehydratase)

The same reaction in each source database:
- MetaCyc RXN-13444: (3R,5Z,8Z,11Z,14Z,17Z)-3-hydroxydocosapentaenoyl-CoA => (2E,7Z,10Z,13Z,16Z,19Z)-docosahexaenoyl-CoA + H2O
- Rhea 39463: (3R)-hydroxy-(7Z,10Z,13Z,16Z,19Z)-docosapentaenoyl-CoA = (2E,7Z,10Z,13Z,16Z,19Z)-docosahexaenoyl-CoA + H2O
- ModelSEED rxn28227 (RXN-13444.c): 3-hydroxy-docosapentaenoyl-CoA = H2O + docosapentaenoyl-2-enoyl-CoA
